EC 7.4.2.8: protein-secreting ATPase (part 1 of 2)

Reaction catalysed:
- ATP + H2O + cellular proteinSide 1 = ADP + phosphate + cellular proteinSide 2
Comments:
- A non-phosphorylated, non-ABC (ATP-binding cassette) ATPase that is involved in protein transport.
- There are several families of enzymes included here, e.g. ATP-hydrolyzing enzymes of the general secretory pathway (Sec or Type II), of the virulence-related secretory pathway (Type III) and of the conjugal DNA-protein transfer pathway (Type IV).
- Type II enzymes occur in bacteria, archaea and eucarya, whereas type III and type IV enzymes occur in bacteria where they form components of a multi-subunit complex.
- Formerly EC 3.6.3.50.
Class: Translocases (EC 7.-.-.-) > Catalysing the translocation amino acids and peptides (EC 7.4.-.-) > Linked to the hydrolysis of a nucleoside triphosphate (EC 7.4.2.-)
Cofactors recorded on its proteins: Zn(2+) (582)

Swiss-Prot proteins (839 in 760 organisms):
- Acaryochloris marina (strain MBIC 11017): secA (B0C1V9)
- Acetivibrio thermocellus (strain ATCC 27405 / DSM 1237 / JCM 9322 / NBRC 103400 / NCIMB 10682 / NRRL B-4536 / VPI 7372) (Clostridium thermocellum): secA (A3DF88)
- Acidiphilium cryptum (strain JF-5): secA (A5G0Q9)
- Acidithiobacillus ferrooxidans (strain ATCC 23270 / DSM 14882 / CIP 104768 / NCIMB 8455) (Ferrobacillus ferrooxidans (strain ATCC 23270)): secA (B7J3W9)
- Acidithiobacillus ferrooxidans (strain ATCC 53993 / BNL-5-31) (Leptospirillum ferrooxidans (ATCC 53993)): secA (B5ELD9)
- Acidobacterium capsulatum (strain ATCC 51196 / DSM 11244 / BCRC 80197 / JCM 7670 / NBRC 15755 / NCIMB 13165 / 161): secA (C1F4E1)
- Acidothermus cellulolyticus (strain ATCC 43068 / DSM 8971 / 11B): secA (A0LVS1)
- Acidovorax ebreus (strain TPSY) (Diaphorobacter sp. (strain TPSY)): secA (B9MDY4)
- Acidovorax sp. (strain JS42): secA (A1W465)
- Acinetobacter baumannii (strain AB0057): secA (B7I8J5)
- Acinetobacter baumannii (strain AB307-0294): secA (B7GWR2)
- Acinetobacter baumannii (strain ACICU): secA (B2HYI3)
- Acinetobacter baumannii (strain ATCC 17978 / DSM 105126 / CIP 53.77 / LMG 1025 / NCDC KC755 / 5377): secA (A3M8M4)
- Acinetobacter baumannii (strain AYE): secA (B0V514)
- Acinetobacter baumannii (strain SDF): secA (B0VRG7)
- Acinetobacter baylyi (strain ATCC 33305 / BD413 / ADP1): secA (Q6FEE0)
- Actinobacillus pleuropneumoniae serotype 3 (strain JL03): secA (B0BSP6)
- Actinobacillus pleuropneumoniae serotype 5b (strain L20): secA (A3MYW1)
- Actinobacillus pleuropneumoniae serotype 7 (strain AP76): secA (B3H080)
- Actinobacillus succinogenes (strain ATCC 55618 / DSM 22257 / CCUG 43843 / 130Z): secA (A6VQX0)
- Aeromonas hydrophila: exeE (P31741)
- Aeromonas hydrophila subsp. hydrophila (strain ATCC 7966 / DSM 30187 / BCRC 13018 / CCUG 14551 / JCM 1027 / KCTC 2358 / NCIMB 9240 / NCTC 8049): secA (A0KPW5)
- Aeromonas salmonicida (strain A449): secA (A4SI63)
- Afipia carboxidovorans (strain ATCC 49405 / DSM 1227 / KCTC 32145 / OM5) (Oligotropha carboxidovorans): secA (B6JAC3)
- Agrobacterium fabrum (strain C58 / ATCC 33970) (Agrobacterium tumefaciens (strain C58)): secA (Q7CSN9)
- Albidiferax ferrireducens (strain ATCC BAA-621 / DSM 15236 / T118) (Rhodoferax ferrireducens): secA (Q21UD1)
- Alcanivorax borkumensis (strain ATCC 700651 / DSM 11573 / NCIMB 13689 / SK2): secA (Q0VRZ3)
- Aliarcobacter butzleri (strain RM4018) (Arcobacter butzleri): secA (A8EUE3)
- Aliivibrio fischeri (strain ATCC 700601 / ES114) (Vibrio fischeri): secA (Q5E2Q8)
- Aliivibrio fischeri (strain MJ11) (Vibrio fischeri): secA (B5FB28)
- Aliivibrio salmonicida (strain LFI1238) (Vibrio salmonicida (strain LFI1238)): secA (B6ELG8)
- Alkalilimnicola ehrlichii (strain ATCC BAA-1101 / DSM 17681 / MLHE-1): secA (Q0A6V9)
- Alkaliphilus metalliredigens (strain QYMF): secA1 (A6TLE7), secA2 (A6TUN0)
- Alkaliphilus oremlandii (strain OhILAs) (Clostridium oremlandii (strain OhILAs)): secA (A8MJN5)
- Alteromonas mediterranea (strain DSM 17117 / CIP 110805 / LMG 28347 / Deep ecotype): secA (B4RWX1)
- Amoebophilus asiaticus (strain 5a2): secA (B3ESI0)
- Anaeromyxobacter dehalogenans (strain 2CP-C): secA (Q2INY3)
- Anaeromyxobacter sp. (strain Fw109-5): secA (A7H8E6)
- Anaplasma marginale (strain St. Maries): secA (Q5P9Q9)
- Anaplasma phagocytophilum (strain HZ): secA (Q2GIT5)
- Antithamnion sp. (Red alga): secA (Q06461)
- Aquifex aeolicus (strain VF5): secA (O67718)
- Aromatoleum aromaticum (strain DSM 19018 / LMG 30748 / EbN1) (Azoarcus sp. (strain EbN1)): secA (Q5P705)
- Arthrobacter sp. (strain FB24): secA (A0JYG5)
- Aster yellows witches'-broom phytoplasma (strain AYWB): secA (Q2NJH2)
- Azoarcus olearius: secA (A1K3V5)
- Azobacteroides pseudotrichonymphae genomovar. CFP2: secA (B6YQX8)
- Azorhizobium caulinodans (strain ATCC 43989 / DSM 5975 / JCM 20966 / LMG 6465 / NBRC 14845 / NCIMB 13405 / ORS 571): secA (A8IHQ3)
- Azotobacter vinelandii (strain DJ / ATCC BAA-1303): secA (C1DQA8)
- Bacillus anthracis: secA1 (Q81X26), secA2 (Q81UI7)
- Bacillus cereus (strain ATCC 10987 / NRS 248): secA (Q72XS9)
- Bacillus cereus (strain ATCC 14579 / DSM 31 / CCUG 7414 / JCM 2152 / NBRC 15305 / NCIMB 9373 / NCTC 2599 / NRRL B-3711): secA (Q815G7)
- Bacillus cereus (strain B4264): secA (B7HEI8)
- Bacillus cereus (strain G9842): secA (B7IPV1)
- Bacillus cereus (strain ZK / E33L): secA1 (Q631G4), secA2 (Q63FC2)
- Bacillus licheniformis (strain ATCC 14580 / DSM 13 / JCM 2505 / CCUG 7422 / NBRC 12200 / NCIMB 9375 / NCTC 10341 / NRRL NRS-1264 / Gibson 46): secA (Q65EC5)
- Bacillus pumilus (strain SAFR-032): secA (A8FHW5)
- Bacillus subtilis (strain 168): secA (P28366)
- Bacillus thuringiensis (strain Al Hakam): secA1 (A0RKX7), secA2 (A0RAC8)
- Bacillus thuringiensis subsp. konkukian (strain 97-27): secA1 (Q6HB99), secA2 (Q6HMU3)
- Bacillus velezensis (strain DSM 23117 / BGSC 10A6 / LMG 26770 / FZB42) (Bacillus amyloliquefaciens subsp. plantarum): secA (A7Z999)
- Bacteroides fragilis (strain ATCC 25285 / DSM 2151 / CCUG 4856 / JCM 11019 / LMG 10263 / NCTC 9343 / Onslow / VPI 2553 / EN-2): secA (Q5LGL5)
- Bacteroides fragilis (strain YCH46): secA (Q64XF8)
- Bacteroides thetaiotaomicron (strain ATCC 29148 / DSM 2079 / JCM 5827 / CCUG 10774 / NCTC 10582 / VPI-5482 / E50): secA (Q89ZL5)
- Bartonella bacilliformis (strain ATCC 35685 / KC583 / Herrer 020/F12,63): secA (A1URS7)
- Bartonella henselae (strain ATCC 49882 / DSM 28221 / CCUG 30454 / Houston 1) (Rochalimaea henselae): secA (Q6G5U2)
- Bartonella quintana (strain Toulouse) (Rochalimaea quintana): secA (Q6G0Q8)
- Bartonella tribocorum (strain DSM 28219 / CCUG 45778 / CIP 105476 / IBS 506): secA (A9IMM8)
- Bdellovibrio bacteriovorus (strain ATCC 15356 / DSM 50701 / NCIMB 9529 / HD100): secA (Q6MR29)
- Beijerinckia indica subsp. indica (strain ATCC 9039 / DSM 1715 / NCIMB 8712): secA (B2ID49)
- Beutenbergia cavernae (strain ATCC BAA-8 / DSM 12333 / CCUG 43141 / JCM 11478 / NBRC 16432 / NCIMB 13614 / HKI 0122): secA (C5C1N8)
- Bifidobacterium adolescentis (strain ATCC 15703 / DSM 20083 / NCTC 11814 / E194a): secA (A1A268)
- Bifidobacterium animalis subsp. lactis (strain AD011): secA (B8DTA0)
- Bifidobacterium longum (strain DJO10A): secA (B3DR89)
- Bifidobacterium longum (strain NCC 2705): secA (Q8G4G5)
- Bifidobacterium longum subsp. infantis (strain ATCC 15697 / DSM 20088 / JCM 1222 / NCTC 11817 / S12): secA (B7GQH1)
- Blochmanniella floridana: secA (Q7VQI2)
- Blochmanniella pennsylvanica (strain BPEN): secA (Q493P5)
- Bordetella avium (strain 197N): secA1 (Q2KVH9), secA2 (Q2L0B4)
- Bordetella bronchiseptica (strain ATCC BAA-588 / NCTC 13252 / RB50) (Alcaligenes bronchisepticus): secA (Q7WFT1)
- Bordetella parapertussis (strain 12822 / ATCC BAA-587 / NCTC 13253): secA (Q7W4C3)
- Bordetella pertussis (strain Tohama I / ATCC BAA-589 / NCTC 13251): ptlH (Q7VSX3), secA (Q7VUR2)
- Bordetella petrii (strain ATCC BAA-461 / DSM 12804 / CCUG 43448 / CIP 107267 / Se-1111R): secA (A9I4Y3)
- Borrelia garinii subsp. bavariensis (strain ATCC BAA-2496 / DSM 23469 / PBi) (Borreliella bavariensis): secA (Q662L1)
- Borreliella afzelii (strain PKo) (Borrelia afzelii): secA (Q0SP11)
- Borreliella burgdorferi (strain ATCC 35210 / DSM 4680 / CIP 102532 / B31) (Borrelia burgdorferi): secA (O07497)
- Borreliella burgdorferi (strain ZS7) (Borrelia burgdorferi): secA (B7J185)
- Brachyspira hyodysenteriae (strain ATCC 49526 / WA1): secA (C0QZS7)
- Bradyrhizobium diazoefficiens (strain JCM 10833 / BCRC 13528 / IAM 13628 / NBRC 14792 / USDA 110): secA (Q89XV1)
- Bradyrhizobium sp. (strain BTAi1 / ATCC BAA-1182): secA (A5ETE1)
- Bradyrhizobium sp. (strain ORS 278): secA (A4YKV0)
- Brevibacillus brevis (strain 47 / JCM 6285 / NBRC 100599): secA (C0Z6T7)
- Brucella abortus (strain 2308): secA (Q2YLU0)
- Brucella abortus (strain S19): secA (B2S897)
- Brucella abortus biovar 1 (strain 9-941): secA (Q57AV4)
- Brucella anthropi (strain ATCC 49188 / DSM 6882 / CCUG 24695 / JCM 21032 / LMG 3331 / NBRC 15819 / NCTC 12168 / Alc 37) (Ochrobactrum anthropi): secA (A6WXN8)
- Brucella canis (strain ATCC 23365 / NCTC 10854 / RM-666): secA (A9M8T1)
- Brucella melitensis biotype 1 (strain ATCC 23456 / CCUG 17765 / NCTC 10094 / 16M): secA (Q8YJG2)
- Brucella melitensis biotype 2 (strain ATCC 23457): secA (C0RFJ0)
- Brucella ovis (strain ATCC 25840 / 63/290 / NCTC 10512): secA (A5VSR9)
- Brucella suis (strain ATCC 23445 / NCTC 10510): secA (B0CIU9)
- Brucella suis biovar 1 (strain 1330): secA (Q8FYD8)
- Buchnera aphidicola subsp. Acyrthosiphon pisum (strain 5A): secA (B8D900)
- Buchnera aphidicola subsp. Acyrthosiphon pisum (strain APS) (Acyrthosiphon pisum symbiotic bacterium): secA (P57297)
- Buchnera aphidicola subsp. Acyrthosiphon pisum (strain Tuc7): secA (B8D7A5)
- Buchnera aphidicola subsp. Baizongia pistaciae (strain Bp): secA (Q89AR1)
- Buchnera aphidicola subsp. Cinara cedri (strain Cc): secA (Q057U3)
- Buchnera aphidicola subsp. Schizaphis graminum (strain Sg): secA (Q8K9U3)
- Burkholderia ambifaria (strain ATCC BAA-244 / DSM 16087 / CCUG 44356 / LMG 19182 / AMMD) (Burkholderia cepacia (strain AMMD)): secA (Q0BIJ2)
- Burkholderia ambifaria (strain MC40-6): secA (B1YST3)
- Burkholderia cenocepacia (strain ATCC BAA-245 / DSM 16553 / LMG 16656 / NCTC 13227 / J2315 / CF5610) (Burkholderia cepacia (strain J2315)): secA (B4E5Y3)
- Burkholderia cenocepacia (strain HI2424): secA (A0K496)
- Burkholderia lata (strain ATCC 17760 / DSM 23089 / LMG 22485 / NCIMB 9086 / R18194 / 383): secA (Q39JW1)
- Burkholderia mallei (strain ATCC 23344): secA (Q62GT8)
- Burkholderia mallei (strain NCTC 10229): secA (A2S5T4)
- Burkholderia mallei (strain NCTC 10247): secA (A3MR73)
- Burkholderia mallei (strain SAVP1): secA (A1V0Q8)
- Burkholderia multivorans (strain ATCC 17616 / 249): secA (A9AI87)
- Burkholderia orbicola (strain AU 1054): secA (Q1BZF4)
- Burkholderia orbicola (strain MC0-3): secA (B1JV87)
- Burkholderia pseudomallei (strain 1106a): secA (A3NZK5)
- Burkholderia pseudomallei (strain 1710b): secA (Q3JNE8)
- Burkholderia pseudomallei (strain 668): secA (A3NDV4)
- Burkholderia pseudomallei (strain K96243): secA (Q63QK6)
- Burkholderia thailandensis (strain ATCC 700388 / DSM 13276 / CCUG 48851 / CIP 106301 / E264): secA (Q2SZH4)
- Burkholderia vietnamiensis (strain G4 / LMG 22486) (Burkholderia cepacia (strain R1808)): secA (A4JBA3)
- Caldanaerobacter subterraneus subsp. tengcongensis (strain DSM 15242 / JCM 11007 / NBRC 100824 / MB4) (Thermoanaerobacter tengcongensis): secA (Q8RCB4)
- Caldicellulosiruptor saccharolyticus (strain ATCC 43494 / DSM 8903 / Tp8T 6331): secA (A4XJ42)
- Campylobacter concisus (strain 13826): secA (A7ZD16)
- Campylobacter curvus (strain 525.92): secA (A7GYW4)
- Campylobacter fetus subsp. fetus (strain 82-40): secA (A0RNI3)
- Campylobacter hominis (strain ATCC BAA-381 / DSM 21671 / CCUG 45161 / LMG 19568 / NCTC 13146 / CH001A): secA (A7I1V8)
- Campylobacter jejuni (strain RM1221): secA (Q5HUL7)
- Campylobacter jejuni subsp. doylei (strain ATCC BAA-1458 / RM4099 / 269.97): secA (A7H409)
- Campylobacter jejuni subsp. jejuni serotype O:2 (strain ATCC 700819 / NCTC 11168): secA (Q0P9V7)
- Campylobacter jejuni subsp. jejuni serotype O:23/36 (strain 81-176): secA (A1VZT4)
- Campylobacter jejuni subsp. jejuni serotype O:6 (strain 81116 / NCTC 11828): secA (A8FLZ7)
- Campylobacter lari (strain RM2100 / D67 / ATCC BAA-1060): secA (B9KFM5)
- Carboxydothermus hydrogenoformans (strain ATCC BAA-161 / DSM 6008 / Z-2901): secA (Q3AFQ0)
- Caulobacter sp. (strain K31): secA (B0SVL4)
- Caulobacter vibrioides (strain ATCC 19089 / CIP 103742 / CB 15) (Caulobacter crescentus): secA (P0CAW7)
- Caulobacter vibrioides (strain NA1000 / CB15N) (Caulobacter crescentus): secA (B8H392)
- Cellvibrio japonicus (strain Ueda107) (Pseudomonas fluorescens subsp. cellulosa): secA (B3PCL0)
- Cereibacter sphaeroides (strain ATCC 17023 / DSM 158 / JCM 6121 / CCUG 31486 / LMG 2827 / NBRC 12203 / NCIMB 8253 / ATH 2.4.1.) (Rhodobacter sphaeroides): secA (Q3IYN1)
- Cereibacter sphaeroides (strain ATCC 17025 / ATH 2.4.3) (Rhodobacter sphaeroides): secA (A4WW84)
- Cereibacter sphaeroides (strain ATCC 17029 / ATH 2.4.9) (Rhodobacter sphaeroides): secA (A3PNL7)
- Cereibacter sphaeroides (strain KD131 / KCTC 12085) (Rhodobacter sphaeroides): secA (B9KPP0)
- Chelativorans sp. (strain BNC1): secA (Q11DY9)
- Chlamydia abortus (strain DSM 27085 / S26/3) (Chlamydophila abortus): secA (Q5L4W3)
- Chlamydia caviae (strain ATCC VR-813 / DSM 19441 / 03DC25 / GPIC) (Chlamydophila caviae): secA (Q821L5)
- Chlamydia felis (strain Fe/C-56) (Chlamydophila felis): secA (Q256C7)
- Chlamydia muridarum (strain MoPn / Nigg): secA (Q9PLM5)
- Chlamydia pneumoniae (Chlamydophila pneumoniae): secA (Q9Z765)
- Chlamydia trachomatis serovar A (strain ATCC VR-571B / DSM 19440 / HAR-13): secA (Q3KKZ3)
- Chlamydia trachomatis serovar D (strain ATCC VR-885 / DSM 19411 / UW-3/Cx): secA (O84707)
- Chlamydia trachomatis serovar L2 (strain ATCC VR-902B / DSM 19102 / 434/Bu): secA (B0B8S7)
- Chlamydia trachomatis serovar L2b (strain UCH-1/proctitis): secA (B0BAF6)
- Chlorobaculum parvum (strain DSM 263 / NCIMB 8327) (Chlorobium vibrioforme subsp. thiosulfatophilum): secA (B3QN61)
- Chlorobaculum tepidum (strain ATCC 49652 / DSM 12025 / NBRC 103806 / TLS) (Chlorobium tepidum): secA (Q8KD18)
- Chlorobium chlorochromatii (strain CaD3): secA1 (Q3ARU5), secA2 (Q3AQA7)
- Chlorobium limicola (strain DSM 245 / NBRC 103803 / 6330): secA (B3ECJ8)
- Chlorobium luteolum (strain DSM 273 / BCRC 81028 / 2530) (Pelodictyon luteolum): secA (Q3B3Y1)
- Chlorobium phaeobacteroides (strain BS1): secA (B3EJ06)
- Chlorobium phaeobacteroides (strain DSM 266 / SMG 266 / 2430): secA (A1BFX2)
- Chlorobium phaeovibrioides (strain DSM 265 / 1930) (Prosthecochloris vibrioformis (strain DSM 265)): secA (A4SEF9)
- Chloroflexus aggregans (strain MD-66 / DSM 9485): secA (B8G7L6)
- Chloroflexus aurantiacus (strain ATCC 29364 / DSM 637 / Y-400-fl): secA (B9LJ40)
- Chloroflexus aurantiacus (strain ATCC 29366 / DSM 635 / J-10-fl): secA (A9WEB6)
- Chloroherpeton thalassium (strain ATCC 35110 / GB-78): secA (B3QXR7)
- Christiangramia forsetii (strain DSM 17595 / CGMCC 1.15422 / KT0803) (Gramella forsetii): secA (A0LYR8)
- Chromobacterium violaceum (strain ATCC 12472 / DSM 30191 / JCM 1249 / CCUG 213 / NBRC 12614 / NCIMB 9131 / NCTC 9757 / MK): secA (Q7NQ59)
- Chromohalobacter israelensis (strain ATCC BAA-138 / DSM 3043 / CIP 106854 / NCIMB 13768 / 1H11) (Chromohalobacter salexigens): secA (Q1QVH6)
- Citrifermentans bemidjiense (strain ATCC BAA-1014 / DSM 16622 / JCM 12645 / Bem) (Geobacter bemidjiensis): secA (B5E808)
- Citrobacter koseri (strain ATCC BAA-895 / CDC 4225-83 / SGSC4696): secA (A8ALJ8)
- Clavibacter michiganensis subsp. michiganensis (strain NCPPB 382): secA (A5CPU4)
- Clavibacter sepedonicus (Clavibacter michiganensis subsp. sepedonicus): secA (B0RE77)
- Clostridioides difficile (strain 630) (Peptoclostridium difficile): secA1 (Q18CN0), secA2 (Q183M9)
- Clostridium acetobutylicum (strain ATCC 824 / DSM 792 / JCM 1419 / IAM 19013 / LMG 5710 / NBRC 13948 / NRRL B-527 / VKM B-1787 / 2291 / W): secA (Q97F94)
- Clostridium beijerinckii (strain ATCC 51743 / NCIMB 8052) (Clostridium acetobutylicum): secA (A6LQJ1)
- Clostridium botulinum (strain 657 / Type Ba4): secA (C3KYK9)
- Clostridium botulinum (strain ATCC 19397 / Type A): secA (A7FQJ3)
- Clostridium botulinum (strain Alaska E43 / Type E3): secA (B2UZL5)
- Clostridium botulinum (strain Eklund 17B / Type B): secA (B2TK15)
- Clostridium botulinum (strain Hall / ATCC 3502 / NCTC 13319 / Type A): secA (A5HY67)
- Clostridium botulinum (strain Kyoto / Type A2): secA (C1FQR0)
- Clostridium botulinum (strain Langeland / NCTC 10281 / Type F): secA (A7G9S6)
- Clostridium botulinum (strain Loch Maree / Type A3): secA (B1KSU4)
- Clostridium botulinum (strain Okra / Type B1): secA (B1IE50)
- Clostridium kluyveri (strain ATCC 8527 / DSM 555 / NBRC 12016 / NCIMB 10680 / K1): secA (A5N3B2)
- Clostridium novyi (strain NT): secA (A0Q2X7)
- Clostridium perfringens (strain 13 / Type A): secA (Q8XIF0)
- Clostridium perfringens (strain ATCC 13124 / DSM 756 / JCM 1290 / NCIMB 6125 / NCTC 8237 / Type A): secA (Q0TNE0)
- Clostridium perfringens (strain SM101 / Type A): secA (Q0SR11)
- Clostridium tetani (strain Massachusetts / E88): secA (Q898W1)
- Colwellia psychrerythraea (strain 34H / ATCC BAA-681) (Vibrio psychroerythus): secA (Q47VS0)
- Corynebacterium diphtheriae (strain ATCC 700971 / NCTC 13129 / Biotype gravis): secA1 (Q6NIR8), secA2 (Q6NHD5)
- Corynebacterium efficiens (strain DSM 44549 / YS-314 / AJ 12310 / JCM 11189 / NBRC 100395): secA1 (Q8FRI7), secA2 (Q8FTJ6)
- Corynebacterium glutamicum (strain ATCC 13032 / DSM 20300 / JCM 1318 / BCRC 11384 / CCUG 27702 / LMG 3730 / NBRC 12168 / NCIMB 10025 / NRRL B-2784 / 534): secA1 (Q8NSB6), secA2 (Q8NQJ4)
- Corynebacterium glutamicum (strain R): secA1 (A4QC94), secA2 (A4QIG3)
- Corynebacterium jeikeium (strain K411): secA1 (Q4JTQ3), secA2 (Q4JVU1)
- Coxiella burnetii (strain RSA 493 / Nine Mile phase I): secA (Q83F06)
- Crocosphaera subtropica (strain ATCC 51142 / BH68) (Cyanothece sp. (strain ATCC 51142)): secA (B1X0K6)
- Cronobacter sakazakii (strain ATCC BAA-894) (Enterobacter sakazakii): secA (A7MQ63)
- Cupriavidus metallidurans (strain ATCC 43123 / DSM 2839 / NBRC 102507 / CH34) (Ralstonia metallidurans): secA (Q1LIN6)
- Cupriavidus necator (strain ATCC 17699 / DSM 428 / KCTC 22496 / NCIMB 10442 / H16 / Stanier 337) (Ralstonia eutropha): secA (Q0K6N3)
- Cupriavidus pinatubonensis (strain JMP 134 / LMG 1197) (Cupriavidus necator (strain JMP 134)): secA (Q46X03)
- Cupriavidus taiwanensis (strain DSM 17343 / BCRC 17206 / CCUG 44338 / CIP 107171 / LMG 19424 / R1) (Ralstonia taiwanensis (strain LMG 19424)): secA (B3R6V0)
- Cutibacterium acnes (strain DSM 16379 / KPA171202) (Propionibacterium acnes): secA (Q6A833)
- Cyanidioschyzon merolae (strain NIES-3377 / 10D) (Unicellular red alga): secA (Q85G35)
- Cyanidium caldarium (Red alga): secA (O19911)
- Cyanothece sp. (strain PCC 7425 / ATCC 29141): secA (B8HSJ5)
- Cytobacillus firmus (Bacillus firmus): secA (P96313)
- Cytophaga hutchinsonii (strain ATCC 33406 / DSM 1761 / CIP 103989 / NBRC 15051 / NCIMB 9469 / D465): secA (Q11YU5)
- Dechloromonas aromatica (strain RCB): secA (Q47AB4)
- Dehalococcoides mccartyi (strain ATCC BAA-2100 / JCM 16839 / KCTC 5957 / BAV1): secA (A5FS29)
- Dehalococcoides mccartyi (strain ATCC BAA-2266 / KCTC 15142 / 195) (Dehalococcoides ethenogenes (strain 195)): secA (Q3Z9C1)
- Dehalococcoides mccartyi (strain CBDB1): secA (Q3ZZG5)
- Deinococcus deserti (strain DSM 17065 / CIP 109153 / LMG 22923 / VCD115): secA (C1CWX4)
- Deinococcus geothermalis (strain DSM 11300 / CIP 105573 / AG-3a): secA (Q1IZH7)
- Deinococcus radiodurans (strain ATCC 13939 / DSM 20539 / JCM 16871 / CCUG 27074 / LMG 4051 / NBRC 15346 / NCIMB 9279 / VKM B-1422 / R1): secA (Q9RWU0)
- Delftia acidovorans (strain DSM 14801 / SPH-1): secA (A9BP81)
- Desulfatibacillum aliphaticivorans: secA (B8FHX0)
- Desulfitobacterium hafniense (strain Y51): secA (Q24MT3)
- Desulforamulus reducens (strain ATCC BAA-1160 / DSM 100696 / MI-1) (Desulfotomaculum reducens): secA (A4J927)
- Desulforapulum autotrophicum (strain ATCC 43914 / DSM 3382 / VKM B-1955 / HRM2) (Desulfobacterium autotrophicum): secA (C0QI23)
- Desulforudis audaxviator (strain MP104C): secA (B1I6D8)
- Desulfotalea psychrophila (strain LSv54 / DSM 12343): secA (Q6AJK1)
- Desulfovibrio desulfuricans (strain ATCC 27774 / DSM 6949 / MB): secA (B8J1J9)
- Diacronema lutheri (Unicellular marine alga) (Monochrysis lutheri): secA (Q01570)
- Dichelobacter nodosus (strain VCS1703A): secA (A5EY15)
- Dickeya chrysanthemi (Pectobacterium chrysanthemi) (Erwinia chrysanthemi): outE (P31702)
- Dickeya dadantii (strain 3937) (Erwinia chrysanthemi (strain 3937)): outE (Q01566)
- Dinoroseobacter shibae (strain DSM 16493 / NCIMB 14021 / DFL 12): secA (A8LQ60)
- Ectopseudomonas mendocina (strain ymp) (Pseudomonas mendocina): secA (A4XQT3)
- Edwardsiella ictaluri (strain 93-146): secA (C5B9G5)
- Ehrlichia canis (strain Jake): secA (Q3YQQ3)
- Ehrlichia chaffeensis (strain ATCC CRL-10679 / Arkansas): secA (Q2GF50)
- Ehrlichia ruminantium (strain Gardel): secA (Q5FGQ3)
- Ehrlichia ruminantium (strain Welgevonden): secA (Q5HA05)
- Ehrlichia sennetsu (strain ATCC VR-367 / Miyayama) (Neorickettsia sennetsu): secA (Q2GEH0)
- Elusimicrobium minutum (strain Pei191): secA (B2KAS3)
- Emiliania huxleyi (Coccolithophore) (Pontosphaera huxleyi): secA (Q4G377)
- Endomicrobium trichonymphae: secA (B1H018)
- Enterobacter sp. (strain 638): secA (A4W6K1)
- Enterococcus faecalis (strain ATCC 700802 / V583): secA (Q834A7)
- Erwinia tasmaniensis (strain DSM 17950 / CFBP 7177 / CIP 109463 / NCPPB 4357 / Et1/99): secA (B2VD75)
- Erythrobacter litoralis (strain HTCC2594): secA (Q2NB30)
- Escherichia coli (strain 55989 / EAEC): secA (B7LFW8)
- Escherichia coli (strain ATCC 8739 / DSM 1576 / NBRC 3972 / NCIMB 8545 / WDCM 00012 / Crooks): secA (B1IR80)
- Escherichia coli (strain K12 / DH10B): secA (B1XC75)
- Escherichia coli (strain K12 / MC4100 / BW2952): secA (C4ZRJ3)
- Escherichia coli (strain K12): gspE (P45759), secA (P10408)
- Escherichia coli (strain SE11): secA (B6HZ76)
- Escherichia coli (strain SMS-3-5 / SECEC): secA (B1LG35)
- Escherichia coli (strain UTI89 / UPEC): secA (Q1RG97)
- Escherichia coli O127:H6 (strain E2348/69 / EPEC): secA (B7UIE8)
- Escherichia coli O139:H28 (strain E24377A / ETEC): secA (A7ZHI9)
- Escherichia coli O157:H7: secA (Q8X996)
- Escherichia coli O157:H7 (strain EC4115 / EHEC): secA (B5YZD4)
- Escherichia coli O17:K52:H18 (strain UMN026 / ExPEC): secA (B7N7X1)
- Escherichia coli O1:K1 / APEC: secA (A1A7E3)
- Escherichia coli O45:K1 (strain S88 / ExPEC): secA (B7MAM1)
- Escherichia coli O6:H1 (strain CFT073 / ATCC 700928 / UPEC): secA (Q8FL61)
- Escherichia coli O6:K15:H31 (strain 536 / UPEC): secA (Q0TLP1)
- Escherichia coli O7:K1 (strain IAI39 / ExPEC): secA (B7NHK4)
- Escherichia coli O8 (strain IAI1): secA (B7M141)
- Escherichia coli O81 (strain ED1a): secA (B7MNV7)
- Escherichia coli O9:H4 (strain HS): secA (A7ZW50)
- Escherichia fergusonii (strain ATCC 35469 / DSM 13698 / CCUG 18766 / IAM 14443 / JCM 21226 / LMG 7866 / NBRC 102419 / NCTC 12128 / CDC 0568-73): secA (B7LWG4)
- Fervidobacterium nodosum (strain ATCC 35602 / DSM 5306 / Rt17-B1): secA (A7HMM7)
- Finegoldia magna (strain ATCC 29328 / DSM 20472 / WAL 2508) (Peptostreptococcus magnus): secA (B0S3K9)
- Flavobacterium psychrophilum (strain ATCC 49511 / DSM 21280 / CIP 103535 / JIP02/86): secA (A6GX63)
- Francisella philomiragia subsp. philomiragia (strain ATCC 25017 / CCUG 19701 / FSC 153 / O#319-036): secA (B0TYK5)
- Francisella tularensis subsp. holarctica (strain FTNF002-00 / FTA): secA (A7NDG7)
- Francisella tularensis subsp. holarctica (strain LVS): secA (Q2A2E3)
- Francisella tularensis subsp. holarctica (strain OSU18): secA (Q0BL01)
- Francisella tularensis subsp. mediasiatica (strain FSC147): secA (B2SDE9)
- Francisella tularensis subsp. novicida (strain ATCC 15482 / CCUG 33449 / U112): secA (A0Q5P9)
- Francisella tularensis subsp. tularensis (strain FSC 198): secA (Q14I65)
- Francisella tularensis subsp. tularensis (strain SCHU S4 / Schu 4): secA (Q5NGR3)
- Francisella tularensis subsp. tularensis (strain WY96-3418): secA (A4IZ46)
- Frankia alni (strain DSM 45986 / CECT 9034 / ACN14a): secA (Q0RR55)
- Frankia casuarinae (strain DSM 45818 / CECT 9043 / HFP020203 / CcI3): secA (Q2JEZ1)
- Fusobacterium nucleatum subsp. nucleatum (strain ATCC 25586 / DSM 15643 / BCRC 10681 / CIP 101130 / JCM 8532 / KCTC 2640 / LMG 13131 / VPI 4355): secA (Q8RI93)
- Geobacillus kaustophilus (strain HTA426): secA1 (Q5KV94), secA2 (Q5KV31)
- Geobacillus thermodenitrificans (strain NG80-2): secA1 (A4IST9), secA2 (A4ISX2)
- Geobacter metallireducens (strain ATCC 53774 / DSM 7210 / GS-15): secA (Q39X31)
- Geobacter sp. (strain M21): secA (C6E178)
- Geobacter sulfurreducens (strain ATCC 51573 / DSM 12127 / PCA): secA (Q74BJ1)
- Geotalea daltonii (strain DSM 22248 / JCM 15807 / FRC-32) (Geobacter daltonii): secA (B9M3K9)
- Geotalea uraniireducens (strain Rf4) (Geobacter uraniireducens): secA (A5GEX9)
- Gillisella ampelina (strain ATCC BAA-846 / DSM 112012 / S4) (Agrobacterium vitis): secA (B9JTG7)
- Glaesserella parasuis serovar 5 (strain SH0165) (Haemophilus parasuis): secA (B8F3L6)
- Gloeobacter violaceus (strain ATCC 29082 / PCC 7421): secA (Q7NJJ6)
- Gloeothece citriformis (strain PCC 7424) (Cyanothece sp. (strain PCC 7424)): secA (B7K818)
- Gluconacetobacter diazotrophicus (strain ATCC 49037 / DSM 5601 / CCUG 37298 / CIP 103539 / LMG 7603 / PAl5): secA (A9HAU9)
- Gluconobacter oxydans (strain 621H) (Gluconobacter suboxydans): secA (Q5FQC8)
- Gracilaria tenuistipitata var. liui (Red alga): secA (Q6B8L3)
- Granulibacter bethesdensis (strain ATCC BAA-1260 / CGDNIH1): secA (Q0BUI2)
- Guillardia theta (Cryptophyte) (Cryptomonas phi): secA (O78441)
- Haemophilus ducreyi (strain 35000HP / ATCC 700724): secA (Q7VKT3)
- Haemophilus influenzae (strain 86-028NP): secA (Q4QM00)
- Haemophilus influenzae (strain ATCC 51907 / DSM 11121 / KW20 / Rd): secA (P43803)
- Haemophilus influenzae (strain PittEE): secA (A5UDG6)
- Haemophilus influenzae (strain PittGG): secA (A5UI51)
- Hahella chejuensis (strain KCTC 2396): secA (Q2SA01)
- Halalkalibacterium halodurans (strain ATCC BAA-125 / DSM 18197 / FERM 7344 / JCM 9153 / C-125) (Bacillus halodurans): secA (Q9K6W8)
- Halorhodospira halophila (strain DSM 244 / SL1) (Ectothiorhodospira halophila (strain DSM 244 / SL1)): secA (A1WYM9)
- Halothermothrix orenii (strain H 168 / OCM 544 / DSM 9562): secA (B8CYM4)
- Helicobacter acinonychis (strain Sheeba): secA (Q17XE2)
- Helicobacter hepaticus (strain ATCC 51449 / 3B1): secA (Q7VJC6)
- Helicobacter pylori (strain ATCC 700392 / 26695) (Campylobacter pylori): cagE (Q48252), secA (O25475)
- Helicobacter pylori (strain DSM 105292 / G27): secA (B5Z7E8)
- Helicobacter pylori (strain HPAG1): secA (Q1CT83)
- Helicobacter pylori (strain J99 / ATCC 700824) (Campylobacter pylori J99): cagE (Q9ZLT4), secA (Q9ZL57)
- Helicobacter pylori (strain P12): secA (B6JM18)
- Helicobacter pylori (strain Shi470): secA (B2UT44)
- Heliobacterium modesticaldum (strain ATCC 51547 / Ice1): secA (B0TGY6)
- Herminiimonas arsenicoxydans: secA (A4G8S7)
- Herpetosiphon aurantiacus (strain ATCC 23779 / DSM 785 / 114-95): secA (A9B6X4)
- Histophilus somni (strain 129Pt) (Haemophilus somnus): secA (Q0I375)
- Histophilus somni (strain 2336) (Haemophilus somnus): secA (B0UUI9)
- Hydrogenobaculum sp. (strain Y04AAS1): secA (B4U965)
- Hydrogenovibrio crunogenus (strain DSM 25203 / XCL-2) (Thiomicrospira crunogena): secA (Q31I38)
- Hyphomonas neptunium (strain ATCC 15444): secA (Q0BXE2)
- Idiomarina loihiensis (strain ATCC BAA-735 / DSM 15497 / L2-TR): secA (Q5R0N7)
- Jannaschia sp. (strain CCS1): secA (Q28VQ6)
- Janthinobacterium sp. (strain Marseille) (Minibacterium massiliensis): secA (A6T2E8)
- Karelsulcia muelleri (strain GWSS) (Sulcia muelleri): secA (A8Z5Z5)
- Kineococcus radiotolerans (strain ATCC BAA-149 / DSM 14245 / SRS30216): secA (A6WEN1)
- Klebsiella pneumoniae: pulE (P15645)
- Klebsiella pneumoniae subsp. pneumoniae (strain ATCC 700721 / MGH 78578): secA (A6T4P1)
- Klebsiella variicola (strain 342) (Klebsiella pneumoniae): secA (B5Y1T9)
- Kocuria rhizophila (strain ATCC 9341 / DSM 348 / NBRC 103217 / DC2201): secA (B2GL56)
- Koribacter versatilis (strain Ellin345): secA (Q1IMP4)
- Lachnoclostridium phytofermentans (strain ATCC 700394 / DSM 18823 / ISDg) (Clostridium phytofermentans): secA (A9KS12)
- Lacticaseibacillus casei (strain BL23) (Lactobacillus casei): secA (B3WCM7)
- Lacticaseibacillus paracasei (strain ATCC 334 / BCRC 17002 / CCUG 31169 / CIP 107868 / KCTC 3260 / NRRL B-441) (Lactobacillus paracasei): secA (Q03AP4)
- Lactiplantibacillus plantarum (strain ATCC BAA-793 / NCIMB 8826 / WCFS1) (Lactobacillus plantarum): secA (Q88YL7)
- Lactobacillus acidophilus (strain ATCC 700396 / NCK56 / N2 / NCFM): secA (Q5FL75)
- Lactobacillus delbrueckii subsp. bulgaricus (strain ATCC 11842 / DSM 20081 / BCRC 10696 / JCM 1002 / NBRC 13953 / NCIMB 11778 / NCTC 12712 / WDCM 00102 / Lb 14): secA (Q1GB45)
- Lactobacillus delbrueckii subsp. bulgaricus (strain ATCC BAA-365 / Lb-18): secA (Q04BJ2)
- Lactobacillus gasseri (strain ATCC 33323 / DSM 20243 / BCRC 14619 / CIP 102991 / JCM 1131 / KCTC 3163 / NCIMB 11718 / NCTC 13722 / AM63): secA (Q042C9)
- Lactobacillus helveticus (strain DPC 4571): secA (A8YUC4)
- Lactobacillus johnsonii (strain CNCM I-12250 / La1 / NCC 533): secA1 (Q74KA5), secA2 (Q74L37)
- Lactococcus lactis subsp. cremoris (strain MG1363): secA (A2RHJ5)
- Lactococcus lactis subsp. cremoris (strain SK11): secA (Q032Z6)
- Lactococcus lactis subsp. lactis (strain IL1403) (Streptococcus lactis): secA (Q9CJ85)
- Laribacter hongkongensis (strain HLHK9): secA (C1D5K2)
- Latilactobacillus sakei subsp. sakei (strain 23K) (Lactobacillus sakei subsp. sakei): secA (Q38YD2)
- Lawsonia intracellularis (strain PHE/MN1-00): secA (Q1MQP3)
- Legionella pneumophila (strain Corby): secA (A5IBV4)
- Legionella pneumophila (strain Lens): secA (Q5WW88)
- Legionella pneumophila (strain Paris): secA (Q5X5A1)
- Legionella pneumophila subsp. pneumophila (strain Philadelphia 1 / ATCC 33152 / DSM 7513): secA (Q5ZVH7)
- Leifsonia xyli subsp. xyli (strain CTCB07): secA (Q6AGI2)
- Leptospira biflexa serovar Patoc (strain Patoc 1 / ATCC 23582 / Paris): secA (B0SNG1)
- Leptospira biflexa serovar Patoc (strain Patoc 1 / Ames): secA (B0SEW5)
- Leptospira borgpetersenii serovar Hardjo-bovis (strain JB197): secA (Q04SJ8)
- Leptospira borgpetersenii serovar Hardjo-bovis (strain L550): secA (Q050M4)
- Leptospira interrogans serogroup Icterohaemorrhagiae serovar Lai (strain 56601): secA (Q8F4S9)
- Leptospira interrogans serogroup Icterohaemorrhagiae serovar copenhageni (strain Fiocruz L1-130): secA (Q72R08)
- Leptothrix cholodnii (strain ATCC 51168 / LMG 8142 / SP-6) (Leptothrix discophora (strain SP-6)): secA (B1Y0N7)
- Leuconostoc citreum (strain KM20): secA (B1MW27)
- Leuconostoc mesenteroides subsp. mesenteroides (strain ATCC 8293 / DSM 20343 / BCRC 11652 / CCM 1803 / JCM 6124 / NCDO 523 / NBRC 100496 / NCIMB 8023 / NCTC 12954 / NRRL B-1118 / 37Y): secA (Q03ZQ8)
- Levilactobacillus brevis (strain ATCC 367 / BCRC 12310 / CIP 105137 / JCM 1170 / LMG 11437 / NCIMB 947 / NCTC 947) (Lactobacillus brevis): secA (Q03SQ0)
- Ligilactobacillus salivarius (strain UCC118) (Lactobacillus salivarius): secA (Q1WSW8)
- Limosilactobacillus fermentum (strain NBRC 3956 / LMG 18251) (Lactobacillus fermentum): secA (B2GAI7)
- Limosilactobacillus reuteri (strain DSM 20016) (Lactobacillus reuteri): secA (A5VIG0)
